phthalic acid (Homo sapiens): relations recorded in Comparative Toxicogenomics Database

phthalic acid is produced from mono(2-ethylhexyl) phthalate.